FASN (Homo sapiens): relations recorded in HumanCyc
These relations were computed from reaction records, so a cited paper may support only one of the underlying steps.

FASN catalyses a step that follows the step catalysed by ACACA [PMID 2669958, 7567999, 7732023, 9099716, 10677481, 11756679 and 11 more]; ACACB [PMID 2669958, 7567999, 11756679, 15507492, 20952656]; ACSF3 [PMID 7567999, 21846720].
FASN catalyses a step that precedes the step catalysed by AACS [PMID 2669958, 7061490, 7567999, 9759482, 10843999, 11756679 and 7 more]; ABHD14B [PMID 7567999, 31478652]; ACAA1 [PMID 1550553, 1651711, 1679347, 6766863, 7150615, 7567999 and 6 more]; ACAA2 [PMID 7567999, 18371312]; ACAT1 [PMID 5725512, 7567999, 17371050]; ACAT2 [PMID 2669958, 7567999, 11756679, 15507492, 15733928]; ACLY [PMID 1371749, 2295639, 2669958, 7567999, 11756679, 12689621 and 8 more]; ACSBG1 [PMID 7567999, 10954726, 12689621, 12975357, 16371355]; ACSBG2 [PMID 2669958, 7567999, 10954726, 11756679, 12689621, 12975357 and 4 more]; ACSF3 [PMID 7567999, 21846720]; ACSL1 [PMID 1531127, 2669958, 7567999, 9759482, 9784915, 10479480 and 13 more]; ACSL3 [PMID 1531127, 2669958, 7567999, 9759482, 9784915, 10479480 and 17 more]; ACSL6 [PMID 7567999, 10548543, 12689621, 15655248, 17379924, 17681178]; ACSM1 [PMID 7567999, 10434065, 11470804]; ACSM3 [PMID 7567999]; ACSM4 [PMID 7567999]; ACSM5 [PMID 7567999]; ACSM6 [PMID 7567999]; ACSS1 [PMID 7567999]; ACSS2 [PMID 2669958, 7567999, 10843999, 11756679, 12623130, 12689621 and 1 more]; ACSS3 [PMID 7567999]; ALDH1B1 [PMID 5487878, 6338006, 6379302, 7567999, 8155713, 9538213 and 1 more]; ALDH3A1 [PMID 2669958, 6884990, 7567999, 9759482, 11579996, 11756679 and 5 more]; ALDH3B1 [PMID 2669958, 6884990, 7567999, 9759482, 11579996, 11756679 and 5 more]; ALDH3B2 [PMID 2669958, 6884990, 7567999, 9759482, 11579996, 11756679 and 5 more].
FASN catalyses a step that precedes the step catalysed by ALDH6A1 [PMID 1527093, 7567999, 10947204]; BCKDHA [PMID 2365818, 3718468, 7567999, 9621512]; BCKDHB [PMID 2365818, 3718468, 7567999, 9621512]; CPT1A [PMID 44, 1988962, 2669958, 3955080, 7551818, 7567999 and 34 more]; CPT1B [PMID 44, 1988962, 2669958, 3955080, 7551818, 7567999 and 34 more]; CPT1C [PMID 44, 1988962, 2669958, 3955080, 7551818, 7567999 and 33 more]; CPT2 [PMID 44, 1528846, 1988962, 2669958, 3955080, 7551818 and 34 more]; DBT [PMID 2365818, 3718468, 7567999, 9621512]; DHTKD1 [PMID 7567999, 23141293]; DLD [PMID 1542694, 2365818, 3718468, 4424886, 4441366, 5099217 and 7 more]; HADHB [PMID 7567999, 7639525]; SCP2 [PMID 7567999, 10706581, 11330072]; SLC27A2 [PMID 2669958, 7567999, 9759482, 9784915, 10198260, 10479480 and 20 more]; SLC27A4 [PMID 9, 2009, 2669958, 7567999, 9878842, 10518211 and 10 more]; SLC27A5 [PMID 2669958, 7567999, 10479480, 10749848, 11756679, 11980911 and 8 more].
FASN controls consumption of malonyl-CoA(5-) [PMID 2669958, 7567999, 11756679, 12689621, 15507492].
FASN controls production of coenzyme A(4-) [PMID 2669958, 7567999, 11756679, 12689621, 15507492].